ADP-L-glycero-beta-D-manno-heptose biosynthesis in Escherichia coli O139:H28 (strain E24377A / ETEC)

Class: Nucleotide-sugar biosynthesis

Sub-pathway: ADP-L-glycero-beta-D-manno-heptose from D-glycero-beta-D-manno-heptose 7-phosphate
Step 1 of 4: Bifunctional protein HldE, gene hldE (EcE24377A_3515), UniProt A7ZRT3, EC 2.7.1.167, 2.7.7.70
  D-glycero-beta-D-manno-heptose 7-phosphate + ATP = D-glycero-beta-D-manno-heptose 1,7-bisphosphate + ADP + H(+) [RHEA:27473]
  D-glycero-beta-D-manno-heptose 1-phosphate + ATP + H(+) = ADP-D-glycero-beta-D-manno-heptose + diphosphate [RHEA:27465]
  Function: Catalyzes the phosphorylation of D-glycero-D-manno-heptose 7-phosphate at the C-1 position to selectively form D-glycero-beta-D-manno-heptose-1,7-bisphosphate.
  Function: Catalyzes the ADP transfer from ATP to D-glycero-beta-D-manno-heptose 1-phosphate, yielding ADP-D-glycero-beta-D-manno-heptose.
  Evidence for the pathway: by sequence model
Step 3 of 4: Bifunctional protein HldE, gene hldE (EcE24377A_3515), UniProt A7ZRT3, EC 2.7.1.167, 2.7.7.70
  D-glycero-beta-D-manno-heptose 7-phosphate + ATP = D-glycero-beta-D-manno-heptose 1,7-bisphosphate + ADP + H(+) [RHEA:27473]
  D-glycero-beta-D-manno-heptose 1-phosphate + ATP + H(+) = ADP-D-glycero-beta-D-manno-heptose + diphosphate [RHEA:27465]
  Function: Catalyzes the phosphorylation of D-glycero-D-manno-heptose 7-phosphate at the C-1 position to selectively form D-glycero-beta-D-manno-heptose-1,7-bisphosphate.
  Function: Catalyzes the ADP transfer from ATP to D-glycero-beta-D-manno-heptose 1-phosphate, yielding ADP-D-glycero-beta-D-manno-heptose.
  Evidence for the pathway: by sequence model
Step 4 of 4: ADP-L-glycero-D-manno-heptose-6-epimerase, gene hldD (EcE24377A_4122), UniProt A7ZTH2, EC 5.1.3.20
  ADP-D-glycero-beta-D-manno-heptose = ADP-L-glycero-beta-D-manno-heptose [RHEA:17577]
  Cofactors: NADP(+)
  Function: Catalyzes the interconversion between ADP-D-glycero-beta-D-manno-heptose and ADP-L-glycero-beta-D-manno-heptose via an epimerization at carbon 6 of the heptose.
  Evidence for the pathway: by sequence model
